Organism: Homo sapiens
Type: enzyme
EC: 2.3.1.15
Location: Endoplasmic reticulum membrane; Multi-pass membrane protein
General function: Involved in acyltransferase activity
Specific function: Esterifies acyl-group from acyl-ACP to the sn-1 position of glycerol-3-phosphate, an essential step in glycerolipid biosynthesis. Active against both saturated and unsaturated long-chain fatty acyl-CoAs.
Domains: Acyltransferase (PF01553)

Reactions
Acyl-CoA+Glycerol 3-phosphate = Coenzyme A+1-acyl-sn-glycerol 3-phosphate (experimental data; R00851)
Acyl-[acyl-carrier protein] + Glycerol 3-phosphate = 1-Acyl-sn-glycerol 3-phosphate + Acyl-carrier protein (experimental data; R09380)

Pathways
CDP-diacylglycerol biosynthesis; Glycerolipid metabolism (map00561); Glycerophospholipid metabolism (map00564)

Associated metabolites
LysoPA(0:0/16:0); LysoPA(0:0/18:0); LysoPA(0:0/18:1(9Z)); LysoPA(0:0/18:2(9Z,12Z)); LysoPA(16:0/0:0); LysoPA(18:0/0:0); LysoPA(18:1(9Z)/0:0); LysoPA(18:2(9Z,12Z)/0:0); Palmityl-CoA; Heptadecanoyl CoA; Stearoyl-CoA; Eicosanoyl-CoA; Acetyl-CoA; Propionyl-CoA; Butyryl-CoA; Pentanoyl-CoA; Heptanoyl-CoA; Octanoyl-CoA; Nonanoyl-CoA; Decanoyl-CoA (n-C10:0CoA); Undecanoyl-CoA; Lauroyl-CoA; Tetracosanoyl-CoA; Crotonoyl-CoA; Glutaconyl-CoA; trans-2-Hexenoyl-CoA; (2E)-Octenoyl-CoA; (2E)-Decenoyl-CoA; (2E)-Tetradecenoyl-CoA; 3Z-dodecenoyl-CoA; (2E)-Dodecenoyl-CoA; Isobutyryl-CoA; 2-Methylhexanoyl-CoA; Isovaleryl-CoA; Pristanoyl-CoA; LysoPA(O-18:0/0:0); LysoPA(P-16:0/0:0); 2-Methylbutyryl-CoA; Acrylyl-CoA; (2E)-Hexadecenoyl-CoA; trans-Octadec-2-enoyl-CoA; Hexanoyl-CoA; Glycerol 3-phosphate; Coenzyme A

Gene Ontology
Biological process: fatty acid metabolic process; phosphatidic acid biosynthetic process; triglyceride biosynthetic process; acyl-CoA metabolic process; phosphatidylcholine biosynthetic process; lactation; CDP-diacylglycerol biosynthetic process; diacylglycerol metabolic process; regulation of multicellular organism growth; glandular epithelial cell maturation
Cellular component: integral to membrane; endoplasmic reticulum membrane
Function: acyltransferase activity; transferase activity, transferring acyl groups other than amino-acyl groups; transferase activity, transferring acyl groups; transferase activity; catalytic activity
Molecular function: glycerol-3-phosphate O-acyltransferase activity
Process: metabolic process

References
PMID 15489334, PMID 17924679, PMID 12975309, PMID 18238778, PMID 12938015

Protein: Glycerol-3-phosphate acyltransferase 4 (gene AGPAT6, UniProt Q86UL3, HMDBP03293, locus 8p11.21); also called 1-AGP acyltransferase 6, 1-AGPAT 6, 1-acylglycerol-3-phosphate O-acyltransferase 6, Acyl-CoA:glycerol-3-phosphate acyltransferase 4, GPAT4, LPAAT-zeta, Lysophosphatidic acid acyltransferase zeta